# 3,6-Dihydronicotinic acid
KEGG compound C16671

Properties
Formula: C6H7NO2
Exact mass: 125.0477
Mol weight: 125.13

Reactions
Nicotinate <=> 3,6-Dihydronicotinic acid (R08426)
3,6-Dihydronicotinic acid <=> 3,6-Dihydropyridine (R09051)

Pathways
Tropane, piperidine and pyridine alkaloid biosynthesis (map00960)
Biosynthesis of secondary metabolites (map01110)

Cross-references
PubChem: 51090994
ChEBI: 80653
J-GLOBAL: J492.788E
